# SETDB2
Organism: Homo sapiens
Identifier: Q96T68
Protein name: Histone-lysine N-methyltransferase SETDB2

Regulation collected from pathway and interaction resources:
1. Signalling regulators without a cited paper, each activates SETDB2: CD40 [Wang]
2. AR (Androgen receptor) regulates transcription of SETDB2 [HTRIdb; PMID 20610535]
3. Binding partners, no direction known: ARL14EP [HINT, HuRI, IntAct; PMID 33961781, 25416956, 31515488, 32296183]

Intercellular roles and location: intracellular, receptor